Caption: Schematic presentation of changes in carbohydrate metabolism in plants over-expressing MsK4 upon high-salt stress.A simplified metabolic pathway from starch to sucrose is shown. Black arrows indicate a higher synthesis or turnover of the respective metabolite; grey arrows show increased levels of metabolites. Grey shading indicates the subcellular localization (light grey, cytoplasm; dark grey, plastid; medium grey, cytoplasm and plastid).
Paper: A plastid-localized glycogen synthase kinase 3 modulates stress tolerance and carbohydrate metabolism. Stefan Kempa, et al. Plant J. 2007 Mar 1;49(6):1076-1090. PMC1865003, F8
Pathway figure: Schematic presentation of changes in carbohydrate metabolism in plants over-expressing MsK4 upon high-salt stress.A simplified metabolic pathway from starch to sucrose is shown
